Reaction: p-Nitrophenyl phenylacetate + H2O = 4-nitrophenol + phenyl acetate
Not balanced or not checked.
Compounds:
- p-Nitrophenyl phenylacetate (MNXM168783; sabiorkM:24807)
- H2O (WATER; mnx:WATER), H2O, charge 0, SMILES [H]O[H]
- 4-nitrophenol (MNXM526; chebi:57917), C6H4NO3, charge -1, SMILES O=[N+]([O-])C1=CC=C([O-])C=C1
- phenyl acetate (MNXM737266; chebi:8082), C8H8O2, charge 0, SMILES CC(=O)OC1=CC=CC=C1

The same reaction in each source database:
- SABIO-RK: H2O + p-Nitrophenyl phenylacetate = 2-Phenyl acetate + p-Nitrophenol

Names: penicillin amidase
EC numbers: 3.5.1.11 (penicillin amidase)
Source identifiers: SABIO-RK 10024
MetaNetX MNXR144294
